cysteine biosynthesis from homocysteine
Organism: Saccharomyces cerevisiae S288C
Type: Gene Ontology causal activity model
Gene products: CYS3, CYS4

Activities in causal order:
1. cystathionine beta-synthase activity, enabled by CYS4 [automatically integrated combinatorial: GO_REF:0000123]
   L-serine zwitterion + L-homocysteine zwitterion => water + L-cystathionine dizwitterion [GO_REF:0000123]
   occurs in: cytoplasm [PMID 23222640]
   part of: L-cysteine biosynthetic process [GO_REF:0000123]
   provides input for step 2 (CYS3 cystathionine gamma-lyase activity) [automatically integrated combinatorial: GO_REF:0000123]

2. cystathionine gamma-lyase activity, enabled by CYS3 [automatically integrated combinatorial: GO_REF:0000123]
   water + L-cystathionine dizwitterion => ammonia + 2-oxobutanoate + L-cysteine zwitterion [GO_REF:0000123]
   occurs in: cytoplasm [PMID 14562095]
   part of: L-cysteine biosynthetic process [GO_REF:0000123]